Candidate Homo sapiens genes, from OCR of the figure and alias matching: BCAT1, GLS, ASS1, ASL

Caption: Differentially expressed proteins of the glutamine metabolic pathway in ovarian cancer. Schematic representation of the glutamine metabolic pathway in ovarian cancer that highlights the differentially regulated genes (LAT1; overexpressed, ASCT2; overexpressed, BCAT1; overexpressed, GLS; overexpressed, ASS1; overexpressed, ASL; underexpressed; CAT1; overexpressed). Boxplot derived from TGCA ex-pression datasets with tumor (red) and control (gray). * Represents statistical significance of p < 0.05.
Paper: Deregulated Metabolic Pathways in Ovarian Cancer: Cause and Consequence. Roopak Murali, et al. Metabolites. 2023 Apr;13(4). PMC10141515, F5
Pathway figure: Differentially expressed proteins of the glutamine metabolic pathway in ovarian cancer
